A KEGG ortholog group

Pathways:
  ABC transporters (map02010)

The ortholog described above: putative xylitol transport system ATP-binding protein
KEGG ortholog K17207
Symbol: xltA
